acetate and ATP formation from acetyl-CoA I (MetaCyc pathway; reactions matched in BKMS-react)

- phosphate butyryltransferase (EC 2.3.1.19) [Bacillus subtilis subsp. subtilis str. 168 yqiS]; phosphate propanoyltransferase (EC 2.3.1.222); phosphate acetyltransferase (EC 2.3.1.8) [Escherichia coli K-12 eutD, pta; Bacillus subtilis subsp. subtilis str. 168 pta]: acetyl-CoA + phosphate = CoA + acetyl phosphate
   note: natural substrates
   ids: KEGG R00230; MetaCyc PHOSACETYLTRANS-RXN; SABIO-RK 72; BRENDA BR44082
- acetate kinase (EC 2.7.2.1) [Escherichia coli K-12 ackA, eutP, eutQ; Bacillus subtilis subsp. subtilis str. 168 ackA]; propionate kinase (EC 2.7.2.15) [Escherichia coli K-12 tdcD]; carbamate kinase (EC 2.7.2.2) [Escherichia coli K-12 allK]; phosphoribosylglycinamide formyltransferase 1 (EC 2.1.2.2) [Homo sapiens GART; Mus musculus Gart; Saccharomyces cerevisiae S288C ADE8; Escherichia coli K-12 purN; Arabidopsis thaliana PUR3; Bacillus subtilis subsp. subtilis str. 168 purN]: ATP + acetate = ADP + acetyl phosphate
   note: natural substrates
   ids: KEGG R00315; MetaCyc ACETATEKIN-RXN; SABIO-RK 71; BRENDA BR47820
Gene names in square brackets are Swiss-Prot proteins with that EC number.